hexafluoron
Lepeophtheirus salmonis, Comparative Toxicogenomics Database, MeSH C058039

Hexafluoron results in decreased expression of mRNA:
- CHS1 (PMID 31545833)

Effects on cell and tissue processes:
- hexafluoron results in decreased molting cycle, chitin-based cuticle, in Animal Shells (PMID 31545833)
